Biotransformation rule bt0344: 2,3-Dihydroxypolyaromatic -> extradiol ring cleavage (EAWAG-BBD)

Aerobic Likelihood: Likely
EAWAG-BBD Reaction(s):
Not found
Comments:
This rule handles the extradiol cleavage of 2,3-dihydroxypolyaromatics and includes meta-type cleavage to form a (2E)-3-(2-formylphenyl)-2-hydroxyacrylate derivative (Annweiler et al., 2000), oxidation of the aldehyde to a carboxylate (bt0003) and tautomerization of the enol to form the keto group (bt0044).